Reaction: propane-1,2-diol + NADP(+) = H(+) + NADPH + (R)-lactaldehyde
Mass and charge balanced.
Compounds:
- propane-1,2-diol (MNXM1364595; chebi:16997), C3H8O2, charge 0, SMILES CC(O)CO
- NADP(+) (MNXM5; chebi:58349), C21H25N7O17P3, charge -3, SMILES NC(=O)C1=CC=C[N+]([C@@H]2O[C@H](COP(=O)([O-])OP(=O)([O-])OC[C@H]3O[C@@H](N4C=NC5=C4N=CN=C5N)[C@H](OP(=O)([O-])[O-])[C@@H]3O)[C@@H](O)[C@H]2O)=C1
- H(+) (MNXM1; mnx:PROTON), H, charge 1, SMILES [H+]
- NADPH (MNXM738702; chebi:57783), C21H26N7O17P3, charge -4, SMILES NC(=O)C1=CN([C@@H]2O[C@H](COP(=O)([O-])OP(=O)([O-])OC[C@H]3O[C@@H](N4C=NC5=C4N=CN=C5N)[C@H](OP(=O)([O-])[O-])[C@@H]3O)[C@@H](O)[C@H]2O)C=CC1
- (R)-lactaldehyde (MNXM909; chebi:17167), C3H6O2, charge 0, SMILES C[C@@H](O)C=O

The same reaction in each source database:
- SABIO-RK: H+ + NADPH + D-Lactaldehyde = NADP+ + 1,2-Propanediol

Names: alcohol dehydrogenase (NADP(+)); aldose reductase; trans-1,2-dihydrobenzene-1,2-diol dehydrogenase
EC numbers: 1.1.1.2 (alcohol dehydrogenase (NADP(+))); 1.1.1.21 (aldose reductase); 1.3.1.20 (trans-1,2-dihydrobenzene-1,2-diol dehydrogenase)
Source identifiers: SABIO-RK 10424
MetaNetX MNXR129705
